Hydrogen sulfide biosynthesis in Methylobacterium radiotolerans (strain ATCC 27329 / DSM 1819 / JCM 2831 / NBRC 15690 / NCIMB 10815 / 0-1)

Class: Sulfur metabolism

Sub-pathway: sulfite from sulfate
Step 1 of 3: Sulfate adenylyltransferase subunit 2, gene cysD (Mrad2831_1787), UniProt B1LSA1, EC 2.7.7.4
  sulfate + ATP + H(+) = adenosine 5'-phosphosulfate + diphosphate [RHEA:18133]
  Evidence for the pathway: by sequence model

Sub-pathway: hydrogen sulfide from sulfite (NADPH route)
Step 1 of 1: Sulfite reductase [NADPH] hemoprotein beta-component, gene cysI (Mrad2831_1783), UniProt B1LS97, EC 1.8.1.2
  hydrogen sulfide + 3 NADP(+) + 3 H2O = sulfite + 3 NADPH + 4 H(+) [RHEA:13801]
  Cofactors: siroheme, [4Fe-4S] cluster
  Function: Component of the sulfite reductase complex that catalyzes the 6-electron reduction of sulfite to sulfide. This is one of several activities required for the biosynthesis of L-cysteine from sulfate.
  Evidence for the pathway: by sequence model
